Causal activity model. Organism: Mus musculus.

1. activity of Arv1 [mutant phenotype: PMID 29491146]
   is causally upstream of or within metabolic process [mutant phenotype: PMID 29491146]

2. activity of Arv1 [mutant phenotype: PMID 29491146]
   is causally upstream of or within liver development [mutant phenotype: PMID 29491146]

3. activity of Arv1 [mutant phenotype: PMID 29491146]
   is causally upstream of or within step 4 (cholesterol metabolic process) [mutant phenotype: PMID 29491146]

4. cholesterol metabolic process
   occurs in: blood [PMID 29491146]

5. activity of Arv1 [mutant phenotype: PMID 29491146]
   is causally upstream of or within step 6 (triglyceride metabolic process) [mutant phenotype: PMID 29491146]

6. triglyceride metabolic process
   occurs in: blood [PMID 29491146]

7. activity of Arv1 [mutant phenotype: PMID 29491146]
   is causally upstream of or within response to glucose [mutant phenotype: PMID 29491146]

8. activity of Arv1 [mutant phenotype: PMID 29491146]
   is causally upstream of or within response to insulin [mutant phenotype: PMID 29491146]

9. activity of Arv1 [mutant phenotype: PMID 29491146]
   is causally upstream of or within step 10 (fatty acid metabolic process) [mutant phenotype: PMID 29491146]

10. fatty acid metabolic process
   occurs in: liver [PMID 29491146]

11. activity of Arv1 [mutant phenotype: PMID 29491146]
   is causally upstream of or within step 12 (gene expression) [mutant phenotype: PMID 29491146]

12. gene expression
   input: Nr1h4 [PMID 29491146]; Cyp7a1 [PMID 29491146]; Ptgis [PMID 29491146]; Srebf1 [PMID 29491146]; Ppara [PMID 29491146]; Fgf21 [PMID 29491146]

13. activity of Arv1 [mutant phenotype: PMID 29491146]
   is causally upstream of or within nuclear receptor-mediated bile acid signaling pathway [mutant phenotype: PMID 29491146]

14. activity of Arv1 [mutant phenotype: PMID 29491146]
   is causally upstream of or within step 15 (cholesterol efflux) [mutant phenotype: PMID 29491146]

15. cholesterol efflux
   occurs in: feces [PMID 29491146]

16. activity of Arv1 [mutant phenotype: PMID 29491146]
   is causally upstream of or within fatty acid transport [mutant phenotype: PMID 29491146]

17. activity of Arv1 [mutant phenotype: PMID 29491146]
   is causally upstream of or within bile acid and bile salt transport [mutant phenotype: PMID 29491146]

18. activity of Arv1 [mutant phenotype: PMID 29491146]
   is causally upstream of or within step 19 (bile acid metabolic process) [mutant phenotype: PMID 29491146]

19. bile acid metabolic process
   occurs in: intestine [PMID 29491146]

20. activity of Arv1 [mutant phenotype: PMID 29491146]
   is causally upstream of or within response to nutrient levels [mutant phenotype: PMID 29491146]

Gene products: Arv1, Cyp7a1, Fgf21, Nr1h4, Ppara, Ptgis, Srebf1

Model: Arv1 mouse PMID:29491146